microRNA: hsa-miR-3158-5p
Species: Homo sapiens
Database: miRTarBase
Content: experimentally tested microRNA to target interactions; genes are those of the organism named

Weak evidence from HITS-CLIP, PMID 19536157 (3):
- FBXL20 (F-box and leucine rich repeat protein 20)
- NLRC5 (NLR family CARD domain containing 5)
- DCC (DCC netrin 1 receptor)

Weak evidence from HITS-CLIP, PMID 21572407 (1):
SLC16A10

Weak evidence from HITS-CLIP, PMID 23313552 (7):
- TMED10 (transmembrane p24 trafficking protein 10)
- KRR1 (KRR1 small subunit processome component)
- TFRC (transferrin receptor)
- C5orf15 (chromosome 5 open reading frame 15)
- MTA1 (metastasis associated 1)
- BTG1 (BTG anti-proliferation factor 1)
- STX16 (syntaxin 16)

Weak evidence from HITS-CLIP, PMID 23706177 (1):
- GSTO2 (glutathione S-transferase omega 2)

Weak evidence from HITS-CLIP, PMID 23824327 (13):
SLC6A4, ATP6V0A2, UBE2H, GCC1, LY6G6E, JPH2, VWA1, SUGT1, MRS2, CSNK2A1, GGA2, AKIRIN1, KDELR1

Weak evidence from HITS-CLIP, PMID 27418678 (3):
- TMEM178B (transmembrane protein 178B)
- VSNL1 (visinin like 1)
- NCOA1 (nuclear receptor coactivator 1)

Weak evidence from HITS-CLIP, PMID 28735896 (1):
- PRDM11 (PR/SET domain 11)

Weak evidence from PAR-CLIP, PMID 20371350 (7):
CHST15, CMTM4, LSM14A, POLDIP2, SF1, SOX4, WNK3

Weak evidence from PAR-CLIP, PMID 21572407 (7):
RAB1A FAM222B PICALM EIF1AX HOXA13 RALGAPB RNF11

Weak evidence from PAR-CLIP, PMID 22012620 (7):
ENPP2, CAPN1, ESYT2, UBE2D4, MLEC, CYP27C1, PHOX2A

Weak evidence from PAR-CLIP, PMID 22100165 (2):
APOA1 LINC00598

Weak evidence from PAR-CLIP, PMID 22291592 (1):
PADI2

Weak evidence from PAR-CLIP, PMID 23446348 (8):
ATG12, CRKL, E2F1, ID2, PHF12, SESN2, SMARCE1, ZNF442

Weak evidence from PAR-CLIP, PMID 23592263 (16):
- H2BC12 (H2B clustered histone 12)
- BICDL1 (BICD family like cargo adaptor 1)
- ARL5C (ARF like GTPase 5C)
- ZDHHC6 (zDHHC palmitoyltransferase 6)
- FEM1A (fem-1 homolog A)
- UBE2G1 (ubiquitin conjugating enzyme E2 G1)
- ZFX (zinc finger protein X-linked)
- SPINDOC (spindlin interactor and repressor of chromatin binding)
- TNFAIP1 (TNF alpha induced protein 1)
- APH1A (aph-1A gamma-secretase subunit)
- SETD1B (SET domain containing 1B, histone lysine methyltransferase)
- LGALS3BP (galectin 3 binding protein)
- RXRB (retinoid X receptor beta)
- PDPR (pyruvate dehydrogenase phosphatase regulatory subunit)
- POM121C (POM121 transmembrane nucleoporin C)
- VGLL4 (vestigial like family member 4)

Weak evidence from PAR-CLIP, PMID 24398324 (1):
- TSLIG3A (tRNA splicing ligase complex subunit 3A)

Weak evidence from PAR-CLIP, PMID 26701625 (20):
- HDAC5 (histone deacetylase 5)
- SLC7A1 (solute carrier family 7 member 1)
- NOC2L (NOC2 like nucleolar associated transcriptional repressor)
- SELENON (selenoprotein N)
- NUP98 (nucleoporin 98 and 96 precursor)
- PEA15 (proliferation and apoptosis adaptor protein 15)
- LARP1 (La ribonucleoprotein 1, translational regulator)
- CLDN4 (claudin 4)
- GPATCH3 (G-patch domain containing 3)
- FOXP4 (forkhead box P4)
- ADD1 (adducin 1)
- CTXN1 (cortexin 1)
- RALBP1 (ralA binding protein 1)
- PPP2R5D (protein phosphatase 2 regulatory subunit B'delta)
- SBNO1 (strawberry notch homolog 1)
- NR6A1 (nuclear receptor subfamily 6 group A member 1)
- RUSF1 (RUS family member 1)
- TMEM127 (transmembrane protein 127)
- PLCG1 (phospholipase C gamma 1)
- PDP1 (pyruvate dehydrogenase phosphatase catalytic subunit 1)

Weak evidence from PAR-CLIP, PMID 27292025 (4):
ATOH8 DRG1 DUSP8 POLR1A
